homeobox-containing protein 1
KEGG ortholog K24885
Symbol: HMBOX1

## Functional classification
* KEGG Orthology (KO) > Brite Hierarchies > Protein families: genetic information processing > Transcription factors
* Transcription factors > Eukaryotic type > Helix-turn-helix > Homeo domain POU

## Genes in model organisms
* Homo sapiens (human): HMBOX1
* Mus musculus (house mouse): Hmbox1
* Caenorhabditis elegans (nematode): hmbx-1
* Rattus norvegicus (rat): Hmbox1
* Danio rerio (zebrafish): hmbox1b, zgc:91944, hmbox1a

## References
* Chen S et al. Isolation and functional analysis of human HMBOX1, a homeobox containing protein with transcriptional repressor activity. Cytogenet Genome Res 114:131-6 (2006) PMID:16825764
